Reaction: ATP + Coenzyme A + 3-Oxo-2-(2'-pentenyl)-cyclopentane-1-octanoic acid <-> Diphosphate + AMP + 3-Oxo-2-(2'-pentenyl)-cyclopentane-1-octanoyl-CoA (SABIO-RK)

Arabidopsis thaliana: Acid--thiol ligases (EC 6.2.1), 4CLL5 (Q84P21). Source: Jasmonates meet fatty acids: functional analysis of a new acyl-coenzyme A synthetase family from Arabidopsis thaliana (PMID 18267944).
  - Coenzyme A + 3-Oxo-2-(2'-pentenyl)-cyclopentane-1-octanoic acid + ATP => 3-Oxo-2-(2'-pentenyl)-cyclopentane-1-octanoyl-CoA + Diphosphate + AMP; rate law Michaelis-Menten; recombinant; pH 7.5; Km(3-Oxo-2-(2'-pentenyl)-cyclopentane-1-octanoic acid) 1.9e-05 ± 4e-06 M, concentration(Coenzyme A) 0.0005 M, concentration(ATP) 0.005 M, concentration(3-Oxo-2-(2'-pentenyl)-cyclopentane-1-octanoic acid) 4e-06 to 0.0016 M, kcat 1.27 ± 0.1 s^-1, kcat/Km(3-Oxo-2-(2'-pentenyl)-cyclopentane-1-octanoic acid) 6.54e+04 M^-1 s^-1, concentration(unknown compound) 0.002 to 0.008 mg/ml